decanoyl-CoA + L-seryl-[protein] = O-decanoyl-L-seryl-[protein] + CoA
Rhea reaction RHEA:59972

Left side:
- decanoyl-CoA [decanoyl-CoA(4−)]: CHEBI:61430; formula C31H50N7O17P3S, charge -4; SMILES CCCCCCCCCC(=O)SCCNC(=O)CCNC(=O)[C@H](O)C(C)(C)COP(=O)([O-])OP(=O)([O-])OC[C@H]1O[C@@H](n2cnc3c(N)ncnc32)[C@H](O)[C@@H]1OP(=O)([O-])[O-]
- L-seryl-[protein]: GENERIC:9863; reactive part L-serine residue (CHEBI:29999)
Right side:
- O-decanoyl-L-seryl-[protein]: GENERIC:15486; reactive part O-decanoyl-L-serine residue (CHEBI:143549)
- CoA [coenzyme A(4−)]: CHEBI:57287; formula C21H32N7O16P3S, charge -4; SMILES CC(C)(COP(=O)([O-])OP(=O)([O-])OC[C@H]1O[C@@H](n2cnc3c(N)ncnc32)[C@H](O)[C@@H]1OP(=O)([O-])[O-])[C@@H](O)C(=O)NCCC(=O)NCCS
Reaction SMILES (left to right): CCCCCCCCCC(=O)SCCNC(=O)CCNC(=O)[C@H](O)C(C)(C)COP(=O)([O-])OP(=O)([O-])OC[C@H]1O[C@@H](N2C=NC3=C(N)N=CN=C32)[C@H](O)[C@@H]1OP(=O)([O-])[O-].*N[C@@H](CO)C(*)=O>>*N[C@@H](COC(=O)CCCCCCCCC)C(*)=O.CC(C)(COP(=O)([O-])OP(=O)([O-])OC[C@H]1O[C@@H](N2C=NC3=C2N=CN=C3N)[C@H](O)[C@@H]1OP(=O)([O-])[O-])[C@@H](O)C(=O)NCCC(=O)NCCS
Status: approved, chemically balanced.
Gene Ontology function: GO:0016412 serine O-acyltransferase activity
Specific form of: L-seryl-[protein] + a fatty acyl-CoA = O-fatty acyl-L-seryl-[protein] + CoA (RHEA:68272)

Enzymes curated in Swiss-Prot (4 proteins, 4 organisms):
- Homo sapiens (Human): MBOAT4, Membrane-bound ghrelin O-acyltransferase MBOAT4 (Q96T53; physiological direction left-to-right; experimental; PMID:18443287)
- Mus musculus (Mouse): Mboat4, Membrane-bound ghrelin O-acyltransferase MBOAT4 (P0C7A3; physiological direction left-to-right; experimental; PMID:19501572)
- Danio rerio (Zebrafish) (Brachydanio rerio): mboat4, Membrane-bound ghrelin O-acyltransferase mboat4 (B1Q006; physiological direction left-to-right; by similarity)
- Rattus norvegicus (Rat): Mboat4, Membrane-bound ghrelin O-acyltransferase MBOAT4 (B1Q005; physiological direction left-to-right; by similarity)

Literature: PMID:18443287
